Organism: Homo sapiens
Source: TRRUST v2
Content: regulatory links found by sentence-based text mining and checked by hand

Activated targets (9):
- SPP1 (secreted phosphoprotein 1): PMID 11891324
- CRIPTO (cripto, EGF-CFC family member): PMID 17068183
- ZFP42 (ZFP42 zinc finger protein): PMID 17068183
- SOX2 (SRY-box transcription factor 2): PMID 17068183
- NANOG (Nanog homeobox): PMID 17068183, 18338330
- FGF4 (fibroblast growth factor 4): PMID 10801796
- THY1 (Thy-1 cell surface antigen): PMID 17068183
- LEFTY1 (left-right determination factor 1): PMID 17068183
- ITGA6 (integrin subunit alpha 6): PMID 22311737

Repressed targets (11):
- BMP4 (bone morphogenetic protein 4): PMID 17068183
- CDKN1A (cyclin dependent kinase inhibitor 1A): PMID 19968627
- CDX2 (caudal type homeobox 2): PMID 17068183
- DKK1 (dickkopf Wnt signaling pathway inhibitor 1): PMID 17068183
- DLX5 (distal-less homeobox 5): PMID 17068183
- EOMES (eomesodermin): PMID 17068183
- GATA6 (GATA binding protein 6): PMID 14990861, 17068183
- HLX (H2.0 like homeobox): PMID 17068183
- ID2 (inhibitor of DNA binding 2): PMID 17068183
- TBX18 (T-box transcription factor 18): PMID 17068183
- TBXT (T-box transcription factor T): PMID 17068183

Targets, direction not stated (4):
- DDC (dopa decarboxylase): PMID 9602135
- SEMA6A (semaphorin 6A): PMID 17671748
- L1TD1 (LINE1 type transposase domain containing 1): PMID 22162396
- GADD45A (growth arrest and DNA damage inducible alpha): PMID 11704867

Transcription factor: POU5F1 (POU class 5 homeobox 1)
